# IBH1, ILI1 binding bHLH 1 protein (Arabidopsis thaliana)

Lipid-related gene in the LIPID MAPS Proteome Database (LMP011372). Gene ID 818908. UniProt Q9SKX1.

Synonyms: ILI1 binding bHLH 1; MFL8.8
Alternate names: ILI1 binding bHLH 1 protein
Function: Atypical and probable non DNA-binding bHLH transcription factor that acts as transcriptional repressor that negatively regulates cell and organ elongation in response to gibberellin (GA) and brassinosteroid (BR) signaling. Is able to form heterodimer with BHLH49, thus inhibiting DNA binding of BHLH49, which is a transcriptional activator that regulates the expression of a subset of genes involved in cell expansion by binding to the G-box motif. Binds and inhibits HBI1, a positive regulator of cell elongation that directly binds to the promoters and activated the two expansin genes EXPA1 and EXPA8, encoding cell wall loosening enzymes. The ability of IBH1 to inhibit BHLH49 and HBI1 is counteracted by binding to the antagonist bHLH transcription factor PRE1, restoring the transcriptional activity of BHLH49 and HBI1 and resulting in induction of cell elongation. {ECO:0000269 PubMed:20009022, ECO:0000269 PubMed:23161888, ECO:0000269 PubMed:23221598}.
Induction: Repressed by epibrassinolide.
Similarity: Contains 1 bHLH (basic helix-loop-helix) domain. {ECO:0000305}.
Subcellular Location: Nucleus {ECO:0000269 PubMed:23161888}.
Subunit: Interacts with PRE1, PRE3, PRE4, PRE5, HBI1, BHLH49, BHLH63, BHLH74, BHLH76 and BHLH77. {ECO:0000269 PubMed:20009022, ECO:0000269 PubMed:23161888, ECO:0000269 PubMed:23221598}.
Tissue Specificity: Highly expressed in roots and at lower levels in rosette leaves, stems and cauline leaves. {ECO:0000269 PubMed:20009022}.
GO function: sequence-specific DNA binding transcription factor activity (ISS)
GO process: brassinosteroid mediated signaling pathway (IEA); gibberellic acid mediated signaling pathway (IEA); regulation of growth (IEA); transcription, DNA-templated (IEA)
GO component: nucleus (IEA)
Domains: Myc-type, basic helix-loop-helix (bHLH) domain